(2S)-2-amino-4-{2-amino-9-[(3S)-3-amino-3-carboxypropanoyl]-3-oxo-3H-phenoxazin-1-yl}-4-oxobutanoate + A = xanthommatin + AH2 + NH4(+)
Rhea reaction RHEA:88811

Left side:
- (2S)-2-amino-4-{2-amino-9-[(3S)-3-amino-3-carboxypropanoyl]-3-oxo-3H-phenoxazin-1-yl}-4-oxobutanoate [(2S)-2-amino-4-{2-amino-9-[(3S)-3-amino-3-carboxypropanoyl]-3-oxo-3H-phenoxazin-1-yl}-4-oxobutanoic acid dizwitterion]: CHEBI:746929; formula C20H18N4O8, charge 0
- A [hydrogen acceptor]: CHEBI:13193; formula R, charge 0; SMILES *
Right side:
- xanthommatin [xanthommatin(1−)]: CHEBI:57808; formula C20H12N3O8, charge -1; SMILES [NH3+]C(CC(=O)c1cccc2oc3cc(=O)c4nc(C(=O)[O-])cc(O)c4c-3nc12)C(=O)[O-]
- AH2 [hydrogen donor]: CHEBI:17499; formula H2R, charge 0; SMILES [H]*[H]
- NH4(+) [ammonium]: CHEBI:28938; formula H4N, charge 1; SMILES [NH4+]
Status: approved, chemically balanced.
Cross-references: MetaCyc RXN-22275
Comment: This reaction can occur spontaneously

Literature: PMID:6802132, PMID:29989284, PMID:4318521, PMID:10333572
